SEED subsystem: CBSS-342610.3.peg.1794

Functional roles, each with the reactions it catalyses.

ADP-ribose pyrophosphatase (EC 3.6.1.13)
  H2O + ADPribose => AMP + 2 H+ + ribose-5-phosphate (rxn00775)
Topoisomerase IV subunit B (EC 5.99.1.-)
  (nothing) <=> DNA replication (rxn13783)

Class: Clustering-based subsystems